2-(2-chloro-4-iodophenylamino)-N-cyclopropylmethoxy-3,4-difluoro-5-bromobenzamide
Mus musculus, Comparative Toxicogenomics Database, MeSH C488185

2-(2-chloro-4-iodophenylamino)-N-cyclopropylmethoxy-3,4-difluoro-5-bromobenzamide results in decreased phosphorylation of protein:
- Mapk1, Mapk3 (PMID 16945347)

Interactions in context:
- BDNF gene mutant form results in increased susceptibility to 2-(2-chloro-4-iodophenylamino)-N-cyclopropylmethoxy-3,4-difluoro-5-bromobenzamide (PMID 16945347)
